Pathway: N(7)-methylguanine-tRNA biosynthesis
Organism: Staphylococcus aureus (strain Mu50 / ATCC 700699)

Class: tRNA modification

Member: tRNA (guanine-N(7)-)-methyltransferase, gene trmB (SAV1748), UniProt P67500, EC 2.1.1.33
  guanosine(46) in tRNA + S-adenosyl-L-methionine = N(7)-methylguanosine(46) in tRNA + S-adenosyl-L-homocysteine [RHEA:42708]
  Function: Catalyzes the formation of N(7)-methylguanine at position 46 (m7G46) in tRNA.
  Evidence for the pathway: by sequence model
